Ortholog: XRE family transcriptional regulator, aerobic/anaerobic benzoate catabolism transcriptional regulator
KEGG ortholog K15546
Symbol: boxR, bzdR
